N-acetylmuramoyl-L-alanine amidase
KEGG ortholog K01448
Symbol: amiABC
EC: 3.5.1.28

Reactions catalysed:
  N-Acetylmuramoyl-Ala + H2O <=> N-Acetylmuramate + L-Alanine (R04112)

Pathways:
  Cationic antimicrobial peptide (CAMP) resistance (map01503)

Functional classification:
  KEGG Orthology (KO) > Brite Hierarchies > Protein families: metabolism > Peptidoglycan biosynthesis and degradation proteins
  KEGG Orthology (KO) > Brite Hierarchies > Protein families: genetic information processing > Chromosome and associated proteins
  Enzymes > 3. Hydrolases > 3.5  Acting on carbon-nitrogen bonds, other than peptide bonds > 3.5.1  In linear amides > 3.5.1.28  N-acetylmuramoyl-L-alanine amidase
  Peptidoglycan biosynthesis and degradation proteins > Peptidoglycan biosynthesis and degradation > Amidase
  Chromosome and associated proteins > Prokaryotic type > Chromosome partitioning proteins > Divisome proteins

Genes in model organisms:
  Escherichia coli K-12 MG1655: amiA, amiC, amiB
  Bacillus subtilis subsp. subtilis 168: cwlD, cwlC, yqiI, yrvJ, lytC
  Mycobacterium tuberculosis H37Rv: Rv3717, cwlM
  Pseudomonas aeruginosa PAO1: amiB, amiA
  Synechocystis sp. PCC 6803: amiA

Cross-references:
  COG: COG0860
  GO: 0008745

References:
  Lazarevic V et al. Sequencing and analysis of the Bacillus subtilis lytRABC divergon: a regulatory unit encompassing the structural genes of the N-acetylmuramoyl-L-alanine amidase  and its modifier. J Gen Microbiol 138:1949-61 (1992) PMID:1357079
  Uehara T et al. Daughter cell separation is controlled by cytokinetic ring-activated cell wall hydrolysis. EMBO J 29:1412-22 (2010) doi:10.1038/emboj.2010.36
